Aconitate hydratase, mitochondrial (Homoaconitase, mitochondrial, LYS4, UniProt P49367)

Organism: Saccharomyces cerevisiae S288C
EC: 4.2.1.36

Function
Catalyzes the reversible hydration of cis-homoaconitate to (2R,3S)-homoisocitrate, a step in the alpha-aminoadipate pathway for lysine biosynthesis.

Reactions catalysed
Citric acid <=> cis-Aconitic acid + Water
cis-Aconitic acid + Water <=> Isocitric acid